1,6-anhydro-N-acetylmuramate degradation in Escherichia coli O45:K1 (strain S88 / ExPEC)

Class: Amino-sugar metabolism

Member: Anhydro-N-acetylmuramic acid kinase, gene anmK (ECS88_1688), UniProt B7M9Z4, EC 2.7.1.170
  1,6-anhydro-N-acetyl-beta-muramate + ATP + H2O = N-acetyl-D-muramate 6-phosphate + ADP + H(+) [RHEA:24952]
  Evidence for the pathway: by sequence model
Member: N-acetylmuramic acid 6-phosphate etherase, gene murQ (ECS88_2616), UniProt B7MHT0, EC 4.2.1.126
  N-acetyl-D-muramate 6-phosphate + H2O = N-acetyl-D-glucosamine 6-phosphate + (R)-lactate [RHEA:26410]
  Function: Specifically catalyzes the cleavage of the D-lactyl ether substituent of MurNAc 6-phosphate, producing GlcNAc 6-phosphate and D-lactate. Together with AnmK, is also required for the utilization of anhydro-N-acetylmuramic acid (anhMurNAc) either imported from the medium or derived from its own cell wall murein, and thus plays a role in cell wall recycling.
  Evidence for the pathway: by sequence model
